MNXR151705: Hydroxylysine kinase

Reaction: GDP (MNXM1103285) + 5-Phosphonooxy-L-lysine (MNXM730903) = GTP (MNXM1103553) + Erythro-5-hydroxy-L-lysine (MNXM730029)
Not balanced or not checked.
Compounds:
- GDP (MNXM1103285; chebi:58189), C10H12N5O11P2, charge -3, SMILES NC1=NC2=C(N=CN2[C@@H]2O[C@H](COP(=O)([O-])OP(=O)([O-])[O-])[C@@H](O)[C@H]2O)C(=O)N1
- 5-Phosphonooxy-L-lysine (MNXM730903; biggM:pholys)
- GTP (MNXM1103553; chebi:37565), C10H12N5O14P3, charge -4, SMILES NC1=NC2=C(N=CN2[C@@H]2O[C@H](COP(=O)([O-])OP(=O)([O-])OP(=O)([O-])[O-])[C@@H](O)[C@H]2O)C(=O)N1
- Erythro-5-hydroxy-L-lysine (MNXM730029; biggM:hlys)
EC numbers: 2.7.1.81 (hydroxylysine kinase)

The same reaction in each source database:
- BiGG HOLYSK (Hydroxylysine kinase): GDP C10H12N5O11P2 + H+ + 5-Phosphonooxy-L-lysine = GTP C10H12N5O14P3 + Erythro-5-hydroxy-L-lysine
